Candidate Homo sapiens genes, from OCR of the figure and alias matching: DUSP4, CTNNB1, HOXA-AS3, ABCB1, STAT6
Candidate Mus musculus genes, from OCR of the figure and alias matching: Dusp4, Ctnnb1, Hoxaas3, Hoxa, Stat6

Caption: Mechanism of EMT-mediated chemotherapy resistance: Tumor-associated genes can induce EMT to mediate chemotherapy resistance of tumor cells. Mir-137 can inhibit the expression of target protein DUSP4 and induce EMT, which activates vimentin; exosomal Mir-155 can target the expression of FOXO3a and up-regulate the expression of β-catenin and Twist; lncRNA HOXA-AS3 can inhibit the expression of HOXA3 and up-regulate the expression of Twist, as well as participating in mediating adriamycin and cisplatin drug resistance; tumor-associated protein GPR30 can induce EMT and mediate cisplatin resistance. The tumor-related protein Snail regulates ABCB1 expression, induces EMT, and mediates 5-FU resistance. At the same time, 5-FU combined with AS1517499 and Trim inhibited the phosphorylation of STAT-6, up-regulated the expression of E-cadherin, and down-regulated the expression of Snail and β-catenin, delaying the progression of EMT, and enhanced the sensitivity of 5-FU to EMT-mediated chemotherapy resistance. Mir-135b-5p can target the expression of IGTA2, down-regulate the MAPK/ERK signaling pathway, delay the progression of EMT, and enhance the sensitivity of 5-FU.
Paper: Epithelial–Mesenchymal Transition-Mediated Tumor Therapeutic Resistance. Zhimin Xu, et al. Molecules. 2022 Aug;27(15):4750. PMC9331826, F1
Pathway figure: Epithelial–Mesenchymal Transition-Mediated Tumor Therapeutic Resistance
